oxalate biosynthesis

Source: MetaCyc pathway diagram

Identifier: PWY-6699

Processes:
1. oxaloacetate + H2O => acetate + H+ + oxalate
   catalysed by: oxaloacetate acetylhydrolase
